Pathway: Phenylpropanoid metabolism
Organism: Ipomoea batatas (Sweet potato) (Convolvulus batatas)

Class: Phenylpropanoid metabolism

Member: Feruloyl CoA ortho-hydroxylase F6H1-1, gene F6H1-1, UniProt G9M9M0, EC 1.14.11.61
  (E)-feruloyl-CoA + 2-oxoglutarate + O2 = (E)-6-hydroxyferuloyl-CoA + succinate + CO2 [RHEA:57856]
  Cofactors: L-ascorbate, Fe(2+)
  Evidence for the pathway: curator inference (PMID:22169019)
Member: Feruloyl CoA ortho-hydroxylase F6H1-2, gene F6H1-2, UniProt G9M9M1, EC 1.14.11.61
  (E)-feruloyl-CoA + 2-oxoglutarate + O2 = (E)-6-hydroxyferuloyl-CoA + succinate + CO2 [RHEA:57856] PMID:22169019
  Cofactors: L-ascorbate, Fe(2+)
  Function: 2-oxoglutarate (OG)- and Fe(II)-dependent dioxygenase (2OGD) involved in scopoletin biosynthesis (PubMed:22169019). Converts feruloyl CoA into 6'-hydroxyferuloyl CoA, and, at low efficiency, caffeoyl-CoA into 6'-hydroxycaffeate, but has no activity with p-coumaroyl-CoA (PubMed:22169019).
  Evidence for the pathway: experimental (PMID:22169019)
Member: Feruloyl CoA ortho-hydroxylase F6H1-3, gene F6H1-3, UniProt G9M9M2, EC 1.14.11.61
  (E)-feruloyl-CoA + 2-oxoglutarate + O2 = (E)-6-hydroxyferuloyl-CoA + succinate + CO2 [RHEA:57856] PMID:22169019
  Cofactors: L-ascorbate, Fe(2+)
  Function: 2-oxoglutarate (OG)- and Fe(II)-dependent dioxygenase (2OGD) involved in scopoletin biosynthesis (PubMed:22169019). Converts feruloyl CoA into 6'-hydroxyferuloyl CoA, and, at low efficiency, caffeoyl-CoA into 6'-hydroxycaffeate, but has no activity with p-coumaroyl-CoA (PubMed:22169019).
  Evidence for the pathway: experimental (PMID:22169019)
Member: Bi-functional coumaroyl CoA and feruloyl CoA ortho-hydroxylase F6H2-1-1, gene F6H2-1-1, UniProt G9M9M4, EC 1.14.11.61, 1.14.11.62
  (E)-4-coumaroyl-CoA + 2-oxoglutarate + O2 = (E)-2,4-dihydroxycinnamoyl-CoA + succinate + CO2 [RHEA:57868] PMID:22169019
  (E)-feruloyl-CoA + 2-oxoglutarate + O2 = (E)-6-hydroxyferuloyl-CoA + succinate + CO2 [RHEA:57856] PMID:22169019
  Cofactors: L-ascorbate, Fe(2+)
  Evidence for the pathway: experimental (PMID:22169019)
Member: Bi-functional coumaroyl CoA and feruloyl CoA ortho-hydroxylase F6H2-1-8, gene F6H2-1-8, UniProt G9M9M5, EC 1.14.11.61, 1.14.11.62
  (E)-4-coumaroyl-CoA + 2-oxoglutarate + O2 = (E)-2,4-dihydroxycinnamoyl-CoA + succinate + CO2 [RHEA:57868] PMID:22169019
  (E)-feruloyl-CoA + 2-oxoglutarate + O2 = (E)-6-hydroxyferuloyl-CoA + succinate + CO2 [RHEA:57856] PMID:22169019
  Cofactors: L-ascorbate, Fe(2+)
  Function: 2-oxoglutarate (OG)- and Fe(II)-dependent dioxygenase (2OGD) involved in scopoletin and umbelliferone biosynthesis (PubMed:22169019). Converts feruloyl CoA into 6'-hydroxyferuloyl CoA, and p-coumaroyl CoA into 2,4-dihydroxycinnamoyl-CoA, but has no activity with caffeoyl-CoA (PubMed:22169019).
  Evidence for the pathway: experimental (PMID:22169019)
Member: Bi-functional coumaroyl CoA and feruloyl CoA ortho-hydroxylase F6H2-2-1, gene F6H2-2-1, UniProt G9M9M3, EC 1.14.11.61, 1.14.11.62
  (E)-4-coumaroyl-CoA + 2-oxoglutarate + O2 = (E)-2,4-dihydroxycinnamoyl-CoA + succinate + CO2 [RHEA:57868] PMID:22169019
  (E)-feruloyl-CoA + 2-oxoglutarate + O2 = (E)-6-hydroxyferuloyl-CoA + succinate + CO2 [RHEA:57856] PMID:22169019
  Cofactors: L-ascorbate, Fe(2+)
  Function: 2-oxoglutarate (OG)- and Fe(II)-dependent dioxygenase (2OGD) involved in scopoletin and umbelliferone biosynthesis (PubMed:22169019). Converts feruloyl CoA into 6'-hydroxyferuloyl CoA, and p-coumaroyl CoA into 2,4-dihydroxycinnamoyl-CoA, but has no activity toward caffeoyl-CoA (PubMed:22169019).
  Evidence for the pathway: experimental (PMID:22169019)
